Ribosomal RNA small subunit methyltransferase I (rsmI, PA4422); also called 16S rRNA 2'-O-ribose C1402 methyltransferase, rRNA (cytidine-2'-O-)-methyltransferase RsmI

Organism: Pseudomonas aeruginosa PAO1
Location: Cytoplasm (Potential)
General function: Involved in protein binding
Specific function: Catalyzes the 2'-O-methylation of the ribose of cytidine 1402 (C1402) in 16S rRNA. In vitro, active on the assembled 30S subunit, but not naked 16S rRNA or 70S ribosomes

Metabolites:
S-Adenosylhomocysteine

Gene Ontology:
Function: catalytic activity; methyltransferase activity; transferase activity; transferase activity, transferring one-carbon groups
Process: metabolic process